Pathway figure: SUMO and SUMOylation Pathway at the Forefront of Host Immune Response
Paper: SUMO and SUMOylation Pathway at the Forefront of Host Immune Response. Sajeev T. K., et al. Front Cell Dev Biol. 2021;9:681057. PMC8316833, F3
Possible Homo sapiens genes, matched automatically to the figure's text: IRF2, IRF4, IRF8, TRIM5, IRF1, IRF3, IRF7, PVR, TAB2, STAT3, KLF4, STAT1, JUNB
Possible Mus musculus genes, matched automatically to the figure's text: Irf2, Irf4, Irf8, Trim5, Irf1, Irf3, Irf7, Pvr, Tab2, Stat3, Klf4, Stat1, Junb

Caption: SUMOylation of host immune signaling proteins. SUMOylation dynamics of several host immune cell proteins alter in response to infection. A general categorization of SUMOylated target host proteins involved directly in (A) Interferon signaling, (B) Immune cell development, (C) Virus sensing, and (D) Immune signaling events. The black circle represents SUMO.
